Type: small molecule
Organism: Homo sapiens

Targets:
1. [this small molecule] up-regulates the activity of ADCY10 by chemical activation. PMID 31827278
2. [this small molecule] up-regulates the activity of GABA-A (a1-b1-g2) receptor (complex) by chemical activation. PMID 26136660
3. [this small molecule] up-regulates the activity of GABA-A (a2-b1-g2) receptor (complex) by chemical activation. PMID 26136660
4. [this small molecule] up-regulates the activity of GABA-A (a3-b1-g2) receptor (complex) by chemical activation. PMID 26136660
5. [this small molecule] up-regulates the activity of GABA-A (a4-b1-g2) receptor (complex) by chemical activation. PMID 26136660
6. [this small molecule] up-regulates the activity of GABA-A (a4-b2-d) receptor (complex) by chemical activation. PMID 26136660
7. [this small molecule] up-regulates the activity of GABA-A (a4-b3-d) receptor (complex) by chemical activation. PMID 26136660
8. [this small molecule] up-regulates the activity of GABA-A (a5-b1-g2) receptor (complex) by chemical activation. PMID 26136660
9. [this small molecule] up-regulates the activity of GABA-A (a6-b1-g2) receptor (complex) by chemical activation. PMID 26136660
10. [this small molecule] up-regulates the activity of GABA-A (a6-b2-d) receptor (complex) by chemical activation. PMID 26136660
11. [this small molecule] up-regulates the activity of GABA-A (a6-b3-d) receptor (complex) by chemical activation. PMID 26136660
12. [this small molecule] up-regulates the quantity of carbamoyl phosphate(2-) (small molecule) as its precursor. PMID 28552578

Regulator: hydrogencarbonate
Identifier: CHEBI:17544